Pathway figure: miR-146a plays a critical role in limiting the inflammatory response to ischemia-reperfusion
Paper: MicroRNA-146a in Human and Experimental Ischemic AKI: CXCL8-Dependent Mechanism of Action. Lucile Amrouche, et al. J Am Soc Nephrol. 2017 Feb;28(2):479-493. PMC5280013, F8
Automatic matches of the figure's words to Homo sapiens gene names (unchecked): TLR4, IRAK1, TLR2
Automatic matches of the figure's words to Mus musculus gene names (unchecked): Tlr4, Irak1, Tlr2

Caption: miR-146a plays a critical role in limiting the inflammatory response to ischemia-reperfusion. After IRI, the induction of TLR/IL-1R signaling leads to the activation of the NF-κB pathway, promoting CXCL8 secretion by tubular cells. This process facilitates immune cell recruitment, leading to tubular injury and interstitial fibrosis. NF-κB activation also induces miR-146a expression, which indirectly suppresses CXCL8 secretion by targeting IRAK1, thus balancing the inflammatory consequences of renal IRI.
